GEMIN5 (gem (nuclear organelle) associated protein 5)
Signalling relations curated in SPIKE. Organism: Homo sapiens.

Upstream: MYC activates (+) GEMIN5 by transcription regulation. MYC putative target genes [Zeller 2006, PMID 17093053]
Interacts with: GEMIN4 (Y2H) [PMID 17145710]; SNRPE (Y2H) [PMID 17145710]; SNRPD3 (Y2H) [PMID 17145710]; SNRPB (Y2H) [PMID 17145710]; SNRPD1 (Y2H) [PMID 17145710]; SMN1 (Y2H) [PMID 17145710]; EIF4E (Y2H) [PMID 17145710]; DDX20 (Y2H) [PMID 17145710]; RNPS1 (Y2H) [PMID 17145710]